Tricarboxylic acid cycle in Escherichia coli (strain K12)

Class: Carbohydrate metabolism

Member: Succinate dehydrogenase cytochrome b556 subunit, gene sdhC (b0721), UniProt P69054
  Cofactors: heme
  Location: Cell inner membrane; Multi-pass membrane protein
  Function: Membrane-anchoring subunit of succinate dehydrogenase (SDH).
Member: Succinate dehydrogenase hydrophobic membrane anchor subunit, gene sdhD (b0722), UniProt P0AC44
  Cofactors: heme
  Location: Cell inner membrane; Multi-pass membrane protein
  Function: Membrane-anchoring subunit of succinate dehydrogenase (SDH).

Sub-pathway: succinate from succinyl-CoA (ligase route)
Step 1 of 1: Succinate--CoA ligase [ADP-forming] subunit beta, gene sucC (b0728), UniProt P0A836, EC 6.2.1.5
  succinyl-CoA + ADP + phosphate => succinate + ATP + CoA [RHEA:17661] PMID:10353839, PMID:7040388
  succinyl-CoA + GDP + phosphate => GTP + succinate + CoA [RHEA:22120] PMID:10353839
  Cofactors: Mg(2+)
  Regulation: Exhibits two interesting properties: 'substrate synergism', in which the enzyme is most active for the catalysis of its partial reactions only when all the substrate-binding sites are occupied, and 'catalytic cooperativity' between alternating active sites in the tetramer, whereby the interaction of substrates (particularly ATP) at one site is needed to promote catalysis at the other.
  Evidence for the pathway: curator inference (PMID:10353839)
Step 1 of 1: Succinate--CoA ligase [ADP-forming] subunit alpha, gene sucD (b0729), UniProt P0AGE9, EC 6.2.1.5
  succinyl-CoA + ADP + phosphate => succinate + ATP + CoA [RHEA:17661] PMID:10353839
  succinyl-CoA + GDP + phosphate => GTP + succinate + CoA [RHEA:22120] PMID:10353839
  Regulation: Exhibits two interesting properties: 'substrate synergism', in which the enzyme is most active for the catalysis of its partial reactions only when all the substrate-binding sites are occupied, and 'catalytic cooperativity' between alternating active sites in the tetramer, whereby the interaction of substrates (particularly ATP) at one site is needed to promote catalysis at the other.
  Evidence for the pathway: curator inference (PMID:10353839)

Sub-pathway: fumarate from succinate (bacterial route)
Step 1 of 1: Succinate dehydrogenase flavoprotein subunit, gene sdhA (b0723), UniProt P0AC41, EC 1.3.5.1
  a quinone + succinate = fumarate + a quinol [RHEA:40523] PMID:19710024
  Cofactors: FAD
  Regulation: Inhibited by oxaloacetate.
  Location: Cell inner membrane; Peripheral membrane protein; Cytoplasmic side
  Evidence for the pathway: curator inference (PMID:19710024)
Step 1 of 1: Succinate dehydrogenase iron-sulfur subunit, gene sdhB (b0724), UniProt P07014, EC 1.3.5.1
  a quinone + succinate = fumarate + a quinol [RHEA:40523]
  Cofactors: [2Fe-2S] cluster, [3Fe-4S] cluster, [4Fe-4S] cluster
  Location: Cell inner membrane; Peripheral membrane protein
  Function: Two distinct, membrane-bound, FAD-containing enzymes are responsible for the catalysis of fumarate and succinate interconversion; the fumarate reductase is used in anaerobic growth, and the succinate dehydrogenase is used in aerobic growth.

Sub-pathway: (S)-malate from fumarate
Step 1 of 1: Fumarate hydratase class I, aerobic, gene fumA (b1612), UniProt P0AC33, EC 4.2.1.2, 5.3.2.2
  (S)-malate = fumarate + H2O [RHEA:12460] PMID:1329945, PMID:23405168, PMID:8422384
  oxaloacetate = enol-oxaloacetate [RHEA:16021] PMID:8422384
  Cofactors: [4Fe-4S] cluster
  Regulation: Is inactivated by oxygen, due to oxidation of the Fe-S cluster to its [3Fe-4S] form. Both the fumarase and the isomerase reactions are competitively inhibited by 3-hydroxy-2-nitropropionate. The isomerase reaction is also inhibited by fumarate and malate.
  Function: Catalyzes the reversible hydration of fumarate to (S)-malate. Functions as an aerobic enzyme in the direction of malate formation as part of the citric acid cycle. Accounts for about 80% of the fumarase activity when the bacteria grow aerobically. To a lesser extent, also displays D-tartrate dehydratase activity in vitro, but is not able to convert (R)-malate, L-tartrate or meso-tartrate. Can also catalyze the isomerization of enol- to keto-oxaloacetate.
  Evidence for the pathway: curator inference (PMID:1329945, PMID:3282546)
Step 1 of 1: Fumarate hydratase class II, gene fumC (b1611), UniProt P05042, EC 4.2.1.2
  (S)-malate = fumarate + H2O [RHEA:12460] PMID:1917897, PMID:3282546
  Regulation: Inhibited by ATP, citrate and S-2,3-dicarboxyaziridine.
  Location: Cytoplasm
  Evidence for the pathway: curator inference

Sub-pathway: oxaloacetate from (S)-malate (quinone route)
Step 1 of 1: Malate:quinone oxidoreductase, gene mqo (b2210), UniProt P33940, EC 1.1.5.4
  (S)-malate + a quinone = a quinol + oxaloacetate [RHEA:46012]
  Cofactors: FAD

Sub-pathway: isocitrate from oxaloacetate
Step 1 of 2: Citrate synthase, gene gltA (b0720), UniProt P0ABH7, EC 2.3.3.16
  oxaloacetate + acetyl-CoA + H2O = citrate + CoA + H(+) [RHEA:16845]
  Regulation: Allosterically inhibited by NADH.
Step 1 of 2: 2-methylcitrate synthase, gene prpC (b0333), UniProt P31660, EC 2.3.3.5, 2.3.3.16
  propanoyl-CoA + oxaloacetate + H2O = (2S,3S)-2-methylcitrate + CoA + H(+) [RHEA:23780] PMID:12473114, PMID:9325432, PMID:9579066
  oxaloacetate + acetyl-CoA + H2O = citrate + CoA + H(+) [RHEA:16845] PMID:9325432, PMID:9579066
  Evidence for the pathway: curator inference (PMID:9325432)
Step 2 of 2: Aconitate hydratase A, gene acnA (b1276), UniProt P25516, EC 4.2.1.3
  citrate = D-threo-isocitrate [RHEA:10336] PMID:10585860
  Cofactors: [4Fe-4S] cluster
  Evidence for the pathway: curator inference
Step 2 of 2: Aconitate hydratase B, gene acnB (b0118), UniProt P36683, EC 4.2.1.3, 4.2.1.99
  citrate = D-threo-isocitrate [RHEA:10336] PMID:10585860
  (2S,3R)-3-hydroxybutane-1,2,3-tricarboxylate = 2-methyl-cis-aconitate + H2O [RHEA:17941] PMID:12473114
  Cofactors: [4Fe-4S] cluster
  Function: Involved in the catabolism of short chain fatty acids (SCFA) via the tricarboxylic acid (TCA)(acetyl degradation route) and the 2-methylcitrate cycle I (propionate degradation route). Catalyzes the reversible isomerization of citrate to isocitrate via cis-aconitate. Also catalyzes the hydration of 2-methyl-cis-aconitate to yield (2R,3S)-2-methylisocitrate. The apo form of AcnB functions as a RNA-binding regulatory protein. During oxidative stress inactive AcnB apo-enzyme without iron sulfur clusters binds the acnB mRNA 3' UTRs (untranslated regions), stabilizes acnB mRNA and increases AcnB synthesis, thus mediating a post-transcriptional positive autoregulatory switch. AcnB also decreases the stability of the sodA transcript.
  Evidence for the pathway: curator inference (PMID:12473114)
Step 2 of 2: 2-methylcitrate dehydratase, gene prpD (b0334), UniProt P77243, EC 4.2.1.79, 4.2.1.3
  (2S,3S)-2-methylcitrate = 2-methyl-cis-aconitate + H2O [RHEA:17725] PMID:11782506, PMID:12473114
  citrate = D-threo-isocitrate [RHEA:10336] PMID:11782506, PMID:12473114
  Evidence for the pathway: curator inference (PMID:12473114)
